SARS-CoV-2 Spike glycoprotein vaccine antigen nvx-cov2373
KEGG drug D12336
Also called: SARS-CoV-2 rS; Novavax Covid-19 vaccine (TN); Nuvaxovid (TN)

## Efficacy
  Active immunization (SARS-CoV-2)

## Diseases
  Prevention of COVID-19

## Targets
  SARS-CoV-2 spike glycoprotein

## Pathways of the targets
  Viral genome structure (ko03230)
  Virion - Coronavirus (ko03262)
  Coronavirus disease - COVID-19 (ko05171)

## Networks
  SARS coronavirus 2 (SARS-CoV-2) (nt06171)

## Class
  Antiviral
  DG03172  COVID-19 vaccine

## Products
  Other

## Classification
  Anatomical Therapeutic Chemical (ATC) classification > J ANTIINFECTIVES FOR SYSTEMIC USE > J07 VACCINES > J07B VIRAL VACCINES > J07BN Covid-19 vaccines > J07BN04 Covid-19, protein subunit
  USP drug classification > Immunological Agents > Vaccines > COVID-19 > COVID-19 Vaccine (Subunit)
  Therapeutic category of drugs in Japan > 6  Agents against pathologic organisms and parasites > 63  Biological preparations > 631  Vaccines > 6313  Viral vaccines
  Drug groups > Antiviral > DG03172  COVID-19 vaccine
  New drug approvals in Europe [br08329.html] > European public assessment reports (EPAR) authorised medicine
  New drug approvals in Japan [br08318.html] > Drugs with new active ingredients
  New drug approvals in the USA, Europe and Japan [br08328.html] > Approval dates by FDA, EMA and PMDA

## Comment
  Therapeutic category: 6313
  ATC code: J07BN04
  Product: D12336<JP/US>

## Cross-references
  PubChem: 497620749
